Organism: Homo sapiens
Source: DisGeNet, disease

Members (13):
1. CEP120, DYNC2H1, DYNC2I1, DYNC2I2, DYNC2LI1, DYNLT2B, IFT140, IFT172, IFT52, KIAA0586, NEK1, TTC21B, WDR35

Category: Saldino-Noonan Syndrome